Candidate Homo sapiens genes, from OCR of the figure and alias matching: BMPR2, SMAD3, SMAD2, PAH

Caption: Molecular pathophysiology of hereditary hemorrhagic telangiectasia (HHT). Physiological signaling in endothelial cells occurs through ALK-1 and ALK-5. Signaling through ALK-1 results in the activation of the SMAD 1,5,8-CoSMAD4 pathway resulting in proliferation and migration of endothelial cells (ECs). ALK-1 (and indirectly endoglin) also inhibits ALK-5 signaling. ALK-5 signaling activates the SMAD 2,3-CoSMAD4 pathway which inhibits proliferation and migration of ECs and stimulate the stabilization of the vessels.
Paper: Pulmonary Vascular Complications in Hereditary Hemorrhagic Telangiectasia and the Underlying Pathophysiology. Sala Bofarid, et al. Int J Mol Sci. 2021 Apr;22(7):3471. PMC8038106, Figure 1
Pathway figure: Molecular pathophysiology of hereditary hemorrhagic telangiectasia (HHT)
